Curated chemical-gene interactions, Comparative Toxicogenomics Database
Organism: Homo sapiens

The compound results in decreased activity of protein:
- PARP1 (PMID 23410825)

Interactions in context:
- [Cisplatin co-treated with the compound] results in decreased activity of PARP1 protein (PMID 23410825)

Effects on cell and tissue processes:
- the compound promotes the reaction [Cisplatin results in decreased cellular metabolic process], in A549 Cells (PMID 23410825)
- the compound promotes the reaction [[Cisplatin results in increased cellular response to DNA damage stimulus] which results in increased abundance of cisplatin-DNA adduct], in A549 Cells (PMID 23410825)
- [the compound results in decreased activity of PARP1 protein] which results in decreased protein poly-ADP-ribosylation, in A549 Cells (PMID 23410825)
- the compound results in decreased protein poly-ADP-ribosylation, in A549 Cells (PMID 23410825)
- [[Cisplatin co-treated with the compound] results in decreased activity of PARP1 protein] which results in decreased protein poly-ADP-ribosylation, in A549 Cells (PMID 23410825)
- [Cisplatin co-treated with the compound] results in decreased protein poly-ADP-ribosylation, in A549 Cells (PMID 23410825)

Compound: CEP 8983 (MeSH C523456)
